A drug

## Properties
* Formula: C11H14ClN3O6S
* Exact mass: 351.0292
* Mol weight: 351.76

## Efficacy
* Calcium sensing receptor agonist

## Targets
* CASR

## Pathways of the targets
* NOD-like receptor signaling pathway (hsa04621)
* Parathyroid hormone synthesis, secretion and action (hsa04928)

The drug described above: Upacicalcet (USAN/INN)
KEGG drug D12918

## Classification
* Target-based classification of drugs > G Protein-coupled receptors > Metabotropic glutamate receptor family > Calcium-sensing > CASR

## Comment
* Treatment of secondary hyperparathyroidism in adults with ESKD on hemodialysis
* Chemical structure group: DG03311
* Product (DG03311): D11564<JP>

## Cross-references
* CAS: 1333218-50-0
* PubChem: 497621331
